Enzyme: taxoid C-13 O-(3-amino-3-phenylpropanoyl)transferase
EC 2.3.1.320
Class: Transferases > Acyltransferases > Transferring groups other than aminoacyl groups
Systematic name: (3R)-3-amino-3-phenylpropanoyl-CoA:baccatin III C-13 O-((3R)-3-amino-3-phenylpropanoyl)transferase
Also called: BAPT; baccatin III:3-amino-3-phenylpropanoyltransferase; baccatin III-3-amino-13-phenylpropanoyltransferase; 3'-N-de-benzoyl-2'-deoxytaxol-N-benzoyltransferase

[Reaction]
  baccatin III + (3R)-3-amino-3-phenylpropanoyl-CoA = 3'-N-debenzoyl-2'-deoxytaxol + CoA

[Reactions in KEGG]
  Baccatin III + beta-Phenylalanoyl-CoA <=> 3'-N-Debenzoyl-2'-deoxytaxol + CoA (R08172)

[Substrates]
  baccatin III; (3R)-3-amino-3-phenylpropanoyl-CoA

[Products]
  3'-N-debenzoyl-2'-deoxytaxol; CoA

[Pathways]
  Diterpenoid biosynthesis (map00904)
  Metabolic pathways (map01100)
  Biosynthesis of secondary metabolites (map01110)

[Comment]
  The enzyme is active in the biosynthetic pathway of paclitaxel (Taxol) in Taxus species (yew).

[Orthologs]
  taxoid C-13 O-(3-amino-3-phenylpropanoyl)transferase (BAPT, K27849)

[History]
  EC 2.3.1.320 created 2024

[References]
  Walker K et al. Molecular cloning and heterologous expression of the C-13 phenylpropanoid side chain-CoA acyltransferase that functions in Taxol biosynthesis. Proc Natl Acad Sci U S A 99:12715-20 (2002) PMID:12232048
